7-cyano-7-deazaguanine biosynthesis in Methylorubrum extorquens (strain CM4 / NCIMB 13688) (Methylobacterium extorquens)

Class: Purine metabolism

Member: 7-cyano-7-deazaguanine synthase, gene queC (Mchl_1387), UniProt B7KR63, EC 6.3.4.20
  7-carboxy-7-carbaguanine + NH4(+) + 2 ATP => 7-cyano-7-carbaguanine + 2 AMP + 2 diphosphate + 2 H(+) [RHEA:27982]
  7-carboxy-7-carbaguanine + ATP + H(+) => 7-carboxyadenylyl-7-carbaguanine + diphosphate [RHEA:85175]
  7-carboxyadenylyl-7-carbaguanine + NH4(+) => 7-amido-7-carbaguanine + AMP + 2 H(+) [RHEA:85179]
  7-amido-7-carbaguanine + ATP => 7-iminomethyladenylyl-7-carbaguanine + diphosphate [RHEA:85183]
  7-iminomethyladenylyl-7-carbaguanine => 7-cyano-7-carbaguanine + AMP + H(+) [RHEA:85187]
  Cofactors: Zn(2+)
  Function: Catalyzes the ATP-dependent conversion of 7-carboxy-7-deazaguanine (CDG) to 7-cyano-7-deazaguanine (preQ(0)).
  Evidence for the pathway: by sequence model
